IFN-gamma in the tumor microenvironment: dual roles in cancer progression and therapy
IFN-gamma in the tumor microenvironment: dual roles in cancer progression and therapy. Jiahui Cui, et al. EXCLI J. 2025;24(NA). PMC12598110, F2

IFN-γ-producing cells and their associated signaling pathways. T helper 1 (Th1) cells, CD8+ T cells, and NK cells activate PI3K-Akt, p38 MAPK, and STAT1/3/4/5 signaling pathways upon stimulation by macrophage- and dendritic cell (DC)-derived IL-12, IL-15, and IL-18, thereby enhancing the production of IFN-γ. The released IFN-γ further exerts its effect on tumor cells

Automatic matches of the figure's words to Homo sapiens gene names (unchecked): STAT1, STAT3, STAT4, MYD88, IFNG, JAK2, TYK2, BCL2, JAK1
